Organism: Saccharomyces cerevisiae S288C
Source: YHTP2008, clusters from affinity purification and mass spectrometry

Subunits:
- DCS1
- DCS2

Related known complex: Dcs1p-Dcs2p heterodimer

Complex: High-throughput cluster 251